Caption: Proposed model for CA utilization and response in P. luminescens. PAL converts phenylalanine to CA. CA is then processed via the ST biosynthetic pathway (encircled question mark) and via a catabolic pathway involving homologs of the Hca and Mhp enzymes. Final products (bold question mark) of the latter pathway are unknown. CA also induces its own synthesis by inducing the expression of stlA, coding for PAL via an unknown regulator (encircled question mark). CA also induces its catabolism by inducing the expression of the hca operon and the plu2201 and plu2202 genes, coding for the Hca and Mhp homologs. This induction requires the HcaR regulator.
Paper: Cinnamic Acid, an Autoinducer of Its Own Biosynthesis, Is Processed via Hca Enzymes in Photorhabdus luminescens . Sabina Chalabaev, et al. Appl Environ Microbiol. 2008 Mar;74(6):1717-1725. PMC2268303, F8
Pathway figure: Proposed model for CA utilization and response in P
